Trovafloxacin
KEGG compound C07664

## Properties
- Formula: C20H15F3N4O3
- Exact mass: 416.1096
- Mol weight: 416.35

## Classification
- Prodrugs [br08324.html]

## Comment
- Same as: D08654

## Cross-references
- CAS: 147059-72-1
- PubChem: 9866
- ChEBI: 9763
- PDB-CCD: TR6[PDBj]
- J-GLOBAL: J785.495A
